Candidate Homo sapiens genes, from OCR of the figure and alias matching: VEGFA, VEGFC, MSC

Caption: Proposed pathogenic mechanisms in Gorham-Stout disease (GSD). A schematic representation of the central molecular pathways implicated in GSD pathogenesis. Key components include: (1) RANKL-RANK-OPG axis dysregulation, resulting in excessive osteoclast-mediated bone resorption; (2) M-CSF–driven survival and priming of osteoclast precursors; (3) VEGF-C/VEGFR-3–mediated lymphangiogenesis; and (4) pro-inflammatory cytokines (e.g., TNF-α, IL-6) that amplify osteolysis and vascular proliferation via autocrine and paracrine loops
Paper: Gorham-Stout disease with thoracic involvement: pathogenic mechanisms, respiratory complications, and multimodal therapies. Naijian Li, et al. Orphanet J Rare Dis. 2026;21(NA). PMC12933986, F1
Pathway figure: Proposed pathogenic mechanisms in Gorham-Stout disease (GSD)
